Peptidoglycan-With-Cle-Pentagly-Bridges (cpd37021) in ModelSEED biochemistry

formula C95H155N27O46R2, charge 0; SMILES *O[C@@H]1O[C@H](CO)[C@@H](O[C@@H]2O[C@H](CO)[C@@H](O[C@@H]3O[C@H](CO)[C@@H](O[C@@H]4O[C@H](CO)[C@@H](O*)[C@H](O)[C@H]4NC(C)=O)[C@H](O[C@H](C)C(=O)N[C@@H](C)C(=O)N[C@H](CCC(=O)N[C@@H](CCCCNC(=O)CNC(=O)CNC(=O)CNC(=O)CNC(=O)C[NH3+])C(=O)N[C@H](C)C(=O)[O-])C(N)=O)[C@H]3NC(C)=O)[C@H](O)[C@H]2NC(C)=O)[C@H](O[C@H](C)C(=O)N[C@@H](C)C(=O)N[C@H](CCC(=O)N[C@@H](CCCCNC(=O)CNC(=O)CNC(=O)CNC(=O)CNC(=O)C[NH3+])C(=O)N[C@H](C)C(=O)N[C@H](C)C(=O)[O-])C(N)=O)[C@H]1NC(C)=O

Synonyms: a peptidoglycan internal segment with cleaved pentaglycine bridge

MetaCyc Peptidoglycan-With-Cle-Pentagly-Bridges

Formed in:
- H2O + Peptidoglycan-With-Pentaglycine-Bridges <=> Peptidoglycan-With-Cle-Pentagly-Bridges (rxn42618, EC 3.4.24.75)
- H2O + N-acetylglucosamine--N-acetylmuramoyl-(tetrapeptide) diphospho-undecaprenol dimer with D,D cross-link (S. aureus) <=> Peptidoglycan-With-Cle-Pentagly-Bridges + a nascent peptidoglycan (S. aureus) (rxn58644)